Organism: Plasmodium falciparum (isolate 3D7)

Sub-pathway: L-homocysteine from S-adenosyl-L-homocysteine
Step 1 of 1: Adenosylhomocysteinase, gene PFE1050w, UniProt P50250, EC 3.13.2.1
  S-adenosyl-L-homocysteine + H2O = L-homocysteine + adenosine [RHEA:21708]
  Cofactors: NAD(+)
  Function: Adenosylhomocysteine is a competitive inhibitor of S-adenosyl-L-methionine-dependent methyl transferase reactions; therefore adenosylhomocysteinase may play a key role in the control of methylations via regulation of the intracellular concentration of adenosylhomocysteine.

Pathway: L-homocysteine biosynthesis (amino-acid biosynthesis) in Plasmodium falciparum (isolate 3D7).
